One subsystem of Ankrah2021 - Genome scale metabolic model of Drosophila gut microbe Lactobacillus plantarum (BioModels MODEL2002040006), a genome-scale metabolic model of Lactiplantibacillus plantarum: 1 reaction and 1 gene.

- ATP + Oxaloacetate → ADP + CO2 + Phosphoenolpyruvate in the cytoplasm. Phosphoenolpyruvate carboxykinase (EC 4.1.1.49), encoded by LpDm1_2044.

Subsystem: Anaplerotic Reactions